Organism: Homo sapiens

Regulation collected from pathway and interaction resources:
- EPHB2 (Ephrin type-B receptor 2) acts on [this gene product] [HPRD, PhosphoPoint; PMID 10542222]
- MAPK1 (Mitogen-activated protein kinase 1) activates [this gene product] [HPRD, PhosphoPoint, Wang; PMID 10692442]
- PTK2B (Protein-tyrosine kinase 2-beta) acts on [this gene product] [HPRD, NetPath, PhosphoPoint, SPIKE, Wang; PMID 12486027]
- SRC (Proto-oncogene tyrosine-protein kinase Src) activates [this gene product] [Cui2007, HPRD, PhosphoPoint, SPIKE, Wang; PMID 15272013]
- Signalling regulators without a cited paper, each activates [this gene product]: KAT7 [Cui2007, Wang]
- Binding partners, no direction known: BCAR1 [BioGRID, DIP, HINT, HPRD, IntAct; PMID 10692442, 22081014, 33961781]; EFS [HPRD, SPIKE; PMID 16189514]; EGFR [HINT, Lit-BM-17; PMID 22973453, 24658140, 25402006]; SNCAIP [HPRD, SPIKE; PMID 16169070]

Intercellular roles and location: intracellular, plasma membrane
NetPath pathways: Epidermal growth factor receptor (EGFR); T Cell Receptor (TCR)

Target: SH2D3C
Identifier: Q8N5H7
Protein name: SH2 domain-containing protein 3C